Organism: Pseudomonas aeruginosa PAO1
Location: Cytoplasmic
General function: metabolic process
Specific function: catalytic activity, sulfuric ester hydrolase activity

Gene Ontology
Function: catalytic activity; sulfuric ester hydrolase activity
Process: metabolic process

Protein: probable sulfatase (PA2333)